Kinetic measurements of one enzymatic reaction
Bos taurus: enoyl-CoA hydratase (EC 4.2.1.17), ECHS1 (Q58DM8). Source: Enoyl coenzyme A hydratase (crotonase). Catalytic properties of crotonase and its possible regulatory role in fatty acid oxidation (PMID 5057465).
  reverse direction; rate law Michaelis-Menten; pH 7.5, 25 °C; concentration(unknown compound) 2e-06 to 2e-05 mg/ml, Vmax 633.3 mol s^-1 mol^-1, Km(trans-Dec-2-enoyl-CoA) 0.0003 M, concentration(trans-Dec-2-enoyl-CoA) 0 to 0.0007 M
Homo sapiens: enoyl-CoA hydratase (EC 4.2.1.17), ECHS1 (P30084). Source: Purification and properties of human D-3-hydroxyacyl-CoA dehydratase: medium-chain enoyl-CoA hydratase is D-3-hydroxyacyl-CoA dehydratase (PMID 8902629).
  reverse direction; tissue liver; rate law Michaelis-Menten; pH 7.5, 30 °C; concentration(trans-Dec-2-enoyl-CoA) 0 to 0.0001 M, Km(trans-Dec-2-enoyl-CoA) 7e-06 M, Vmax 0.006 mol s^-1 g^-1

Reaction: (S)-3-Hydroxydecanoyl-CoA <-> H2O + trans-Dec-2-enoyl-CoA (SABIO-RK)